MNXR194881: reaction in the MetaNetX namespace

Reaction: GTP + Rab1b-mantdGDP = Rab1b-GTP + mantdGDP
Not balanced or not checked.
Compounds:
- GTP (MNXM1103553; chebi:37565), C10H12N5O14P3, charge -4, SMILES NC1=NC2=C(N=CN2[C@@H]2O[C@H](COP(=O)([O-])OP(=O)([O-])OP(=O)([O-])[O-])[C@@H](O)[C@H]2O)C(=O)N1
- Rab1b-mantdGDP (MNXM1137251; sabiorkM:31573)
- Rab1b-GTP (MNXM1137248; sabiorkM:31570)
- mantdGDP (MNXM1137250; sabiorkM:31572)

The same reaction in each source database:
- SABIO-RK 15439: GTP + Rab1b-mantdGDP = Rab1b-GTP + mantdGDP
